A compound

Properties
* Formula: C2H6N2O
* Exact mass: 74.0480
* Mol weight: 74.08

Reactions
* 3,6,8-Trimethylallantoin + 2 H2O <=> N,N'-Dimethylurea + this compound + Glyoxylate (R07982)

Pathways
* Caffeine metabolism (map00232)
* Microbial metabolism in diverse environments (map01120)

The compound described above: N-Methylurea
KEGG compound C16363
Also called: Methylurea

Cross-references
* CAS: 598-50-5
* PubChem: 47205671
* ChEBI: 44383
* PDB-CCD: NMU[PDBj]
* NIKKAJI: J2.718I
